DSK2 (SGD:S000004889)
GO-CAM causal activity model. Organism: Saccharomyces cerevisiae S288C.

Annotated activities:
- DSK2 acts in ERAD pathway [mutant phenotype: PMID 15167887]
- DSK2 acts in spindle pole body duplication [genetic interaction: PMID 8070654]
- DSK2 acts in protein localization to vacuole (input CPS1) [mutant phenotype: PMID 29444958]
- DSK2 has protein homodimerization activity; part of proteasome storage granule assembly [direct assay: PMID 41673446]
- DSK2 has protein-macromolecule adaptor activity [mutant phenotype: PMID 11805328]
Other statements:
- DSK2 (located in nucleus) [curator inference: PMID 8070654]